Chorismate biosynthesis in Candida dubliniensis (strain CD36 / ATCC MYA-646 / CBS 7987 / NCPF 3949 / NRRL Y-17841) (Yeast)

Class: Metabolic intermediate biosynthesis

Sub-pathway: chorismate from D-erythrose 4-phosphate and phosphoenolpyruvate
Step 2 of 7: Pentafunctional AROM polypeptide, gene ARO1, UniProt B9WFG1, EC 4.2.3.4, 2.5.1.19, 2.7.1.71, 4.2.1.10, 1.1.1.25
  7-phospho-2-dehydro-3-deoxy-D-arabino-heptonate = 3-dehydroquinate + phosphate [RHEA:21968]
  3-dehydroquinate = 3-dehydroshikimate + H2O [RHEA:21096]
  shikimate + NADP(+) = 3-dehydroshikimate + NADPH + H(+) [RHEA:17737]
  shikimate + ATP = 3-phosphoshikimate + ADP + H(+) [RHEA:13121]
  3-phosphoshikimate + phosphoenolpyruvate = 5-O-(1-carboxyvinyl)-3-phosphoshikimate + phosphate [RHEA:21256]
  Cofactors: Zn(2+)
  Location: Cytoplasm
  Function: The AROM polypeptide catalyzes 5 consecutive enzymatic reactions in prechorismate polyaromatic amino acid biosynthesis.
  Evidence for the pathway: by sequence model
Step 3 of 7: Pentafunctional AROM polypeptide, gene ARO1, UniProt B9WFG1, EC 4.2.3.4, 2.5.1.19, 2.7.1.71, 4.2.1.10, 1.1.1.25
  7-phospho-2-dehydro-3-deoxy-D-arabino-heptonate = 3-dehydroquinate + phosphate [RHEA:21968]
  3-dehydroquinate = 3-dehydroshikimate + H2O [RHEA:21096]
  shikimate + NADP(+) = 3-dehydroshikimate + NADPH + H(+) [RHEA:17737]
  shikimate + ATP = 3-phosphoshikimate + ADP + H(+) [RHEA:13121]
  3-phosphoshikimate + phosphoenolpyruvate = 5-O-(1-carboxyvinyl)-3-phosphoshikimate + phosphate [RHEA:21256]
  Cofactors: Zn(2+)
  Location: Cytoplasm
  Function: The AROM polypeptide catalyzes 5 consecutive enzymatic reactions in prechorismate polyaromatic amino acid biosynthesis.
  Evidence for the pathway: by sequence model
Step 4 of 7: Pentafunctional AROM polypeptide, gene ARO1, UniProt B9WFG1, EC 4.2.3.4, 2.5.1.19, 2.7.1.71, 4.2.1.10, 1.1.1.25
  7-phospho-2-dehydro-3-deoxy-D-arabino-heptonate = 3-dehydroquinate + phosphate [RHEA:21968]
  3-dehydroquinate = 3-dehydroshikimate + H2O [RHEA:21096]
  shikimate + NADP(+) = 3-dehydroshikimate + NADPH + H(+) [RHEA:17737]
  shikimate + ATP = 3-phosphoshikimate + ADP + H(+) [RHEA:13121]
  3-phosphoshikimate + phosphoenolpyruvate = 5-O-(1-carboxyvinyl)-3-phosphoshikimate + phosphate [RHEA:21256]
  Cofactors: Zn(2+)
  Location: Cytoplasm
  Evidence for the pathway: by sequence model
Step 5 of 7: Pentafunctional AROM polypeptide, gene ARO1, UniProt B9WFG1, EC 4.2.3.4, 2.5.1.19, 2.7.1.71, 4.2.1.10, 1.1.1.25
  7-phospho-2-dehydro-3-deoxy-D-arabino-heptonate = 3-dehydroquinate + phosphate [RHEA:21968]
  3-dehydroquinate = 3-dehydroshikimate + H2O [RHEA:21096]
  shikimate + NADP(+) = 3-dehydroshikimate + NADPH + H(+) [RHEA:17737]
  shikimate + ATP = 3-phosphoshikimate + ADP + H(+) [RHEA:13121]
  3-phosphoshikimate + phosphoenolpyruvate = 5-O-(1-carboxyvinyl)-3-phosphoshikimate + phosphate [RHEA:21256]
  Cofactors: Zn(2+)
  Location: Cytoplasm
  Function: The AROM polypeptide catalyzes 5 consecutive enzymatic reactions in prechorismate polyaromatic amino acid biosynthesis.
  Evidence for the pathway: by sequence model
Step 6 of 7: Pentafunctional AROM polypeptide, gene ARO1, UniProt B9WFG1, EC 4.2.3.4, 2.5.1.19, 2.7.1.71, 4.2.1.10, 1.1.1.25
  7-phospho-2-dehydro-3-deoxy-D-arabino-heptonate = 3-dehydroquinate + phosphate [RHEA:21968]
  3-dehydroquinate = 3-dehydroshikimate + H2O [RHEA:21096]
  shikimate + NADP(+) = 3-dehydroshikimate + NADPH + H(+) [RHEA:17737]
  shikimate + ATP = 3-phosphoshikimate + ADP + H(+) [RHEA:13121]
  3-phosphoshikimate + phosphoenolpyruvate = 5-O-(1-carboxyvinyl)-3-phosphoshikimate + phosphate [RHEA:21256]
  Cofactors: Zn(2+)
  Location: Cytoplasm
  Evidence for the pathway: by sequence model
